# phytoene desaturase (neurosporene-forming)
EC 1.3.99.28
Class: Oxidoreductases > Acting on the CH-CH group of donors > With unknown physiological acceptors
Systematic name: 15-cis-phytoene:acceptor oxidoreductase (neurosporene-forming)
Also called: 3-step phytoene desaturase; three-step phytoene desaturase; phytoene desaturase (ambiguous); CrtI (ambiguous)

Reaction:
* 15-cis-phytoene + 3 acceptor = all-trans-neurosporene + 3 reduced acceptor (overall reaction)
* (1a) 15-cis-phytoene + acceptor = all-trans-phytofluene + reduced acceptor
* (1b) all-trans-phytofluene + acceptor = all-trans-zeta-carotene + reduced acceptor
* (1c) all-trans-zeta-carotene + acceptor = all-trans-neurosporene + reduced acceptor

Reactions in KEGG:
* all-trans-Phytofluene + Acceptor <=> all-trans-zeta-Carotene + Reduced acceptor (R04787)
* all-trans-zeta-Carotene + Reduced acceptor + Oxygen <=> all-trans-Neurosporene + 2 H2O + Acceptor (R04798)
* 15-cis-Phytoene + 3 Acceptor <=> all-trans-Neurosporene + 3 Reduced acceptor (R09691)
* 15-cis-Phytoene + Acceptor <=> all-trans-Phytofluene + Reduced acceptor (R09692)

Substrates:
* 15-cis-phytoene; acceptor; all-trans-phytofluene; all-trans-zeta-carotene

Products:
* all-trans-neurosporene; reduced acceptor; all-trans-phytofluene; all-trans-zeta-carotene

Pathways:
* Carotenoid biosynthesis (map00906)
* Metabolic pathways (map01100)
* Biosynthesis of secondary metabolites (map01110)

Comment:
* This enzyme is involved in carotenoid biosynthesis and catalyses up to three desaturation steps (cf. EC 1.3.99.29 [phytoene desaturase (zeta-carotene-forming)], EC 1.3.99.30 [phytoene desaturase (3,4-didehydrolycopene-forming)], EC 1.3.99.31 [phytoene desaturase (lycopene-forming)]). The enzyme is activated by FAD. NAD+, NADP+ or ATP show no activating effect [1].

Orthologs:
* phytoene desaturase (crtI, K10027)

History:
* EC 1.3.99.28 created 2011

References:
* Raisig A et al. Purification in an active state and properties of the 3-step phytoene desaturase  from Rhodobacter capsulatus overexpressed in Escherichia coli. J Biochem 119:559-64 (1996) PMID:8830054
* Wang CW and Liao JC. Alteration of product specificity of Rhodobacter sphaeroides phytoene desaturase  by directed evolution. J Biol Chem 276:41161-4 (2001) PMID:11526111
